# Motilin
KEGG compound C16047

[Properties]
* Sequence: Phe Val Pro Ile Phe Thr Tyr Gly Glu Leu Gln Arg Met Gln Glu Lys Glu Arg Asn Lys Gly Gln
* Type: Peptide
* Organism: Homo sapiens

[Classification]
* Compounds with biological roles > Hormones and transmitters > Peptide hormones > Motilin
* Bioactive peptides > Non-endocrine glands secretion peptides > Gut peptide

[Cross-references]
* PubChem: 47205357
* ChEBI: 80269
